Pathway: phospholipid metabolism
Organism: Helicobacter pylori (strain HPAG1)

Class: Lipid metabolism

Member: Phosphate acyltransferase, gene plsX (HPAG1_0195), UniProt Q1CUW0, EC 2.3.1.274
  a fatty acyl-[ACP] + phosphate = an acyl phosphate + holo-[ACP] [RHEA:42292]
  Location: Cytoplasm
  Function: Catalyzes the reversible formation of acyl-phosphate (acyl-PO(4)) from acyl-[acyl-carrier-protein] (acyl-ACP). This enzyme utilizes acyl-ACP as fatty acyl donor, but not acyl-CoA.
  Evidence for the pathway: by sequence model
Member: Glycerol-3-phosphate acyltransferase, gene plsY (HPAG1_1403), UniProt Q1CRF2, EC 2.3.1.275
  an acyl phosphate + sn-glycerol 3-phosphate = a 1-acyl-sn-glycero-3-phosphate + phosphate [RHEA:34075]
  Location: Cell inner membrane; Multi-pass membrane protein
  Evidence for the pathway: by sequence model
